A KEGG ortholog group

Diseases
- Neurodevelopmental disorder with movement abnormalities or hypotonia (H02397)

Functional classification
- KEGG Orthology (KO) > Brite Hierarchies > Protein families: genetic information processing > Messenger RNA biogenesis
- KEGG Orthology (KO) > Brite Hierarchies > Protein families: genetic information processing > Translation factors
- KEGG Orthology (KO) > Brite Hierarchies > Protein families: signaling and cellular processes > Exosome
- Messenger RNA biogenesis > Eukaryotic type > mRNA surveillance and transport factors > Transport factors > eIF4F and regulatory proteins
- Messenger RNA biogenesis > Eukaryotic type > mRNA surveillance and transport factors > mRNA cycle factors > Stress granule specific factors
- Translation factors > Eukaryotic type > Initiation factors > eIF-4
- Exosome > Exosomal proteins > Exosomal proteins of haemopoietic cells  (B-cell, T-cell, DC-cell, reticulocyte, and mast cell)
- Exosome > Exosomal proteins > Exosomal proteins of bladder cancer cells

The ortholog described above: translation initiation factor 4A
KEGG ortholog K03257
Symbol: EIF4A

Genes in model organisms
- Homo sapiens (human): EIF4A1, EIF4A2
- Mus musculus (house mouse): Eif4a1, Eif4a2
- Drosophila melanogaster (fruit fly): eIF4A
- Caenorhabditis elegans (nematode): F57B9.3, inf-1
- Saccharomyces cerevisiae (budding yeast): TIF2, TIF1
- Arabidopsis thaliana (thale cress): AT1G54270, AT1G72730, EIF4A1
- Rattus norvegicus (rat): Eif4a1, Eif4a2
- Danio rerio (zebrafish): eif4a1a, eif4a1b, eif4a2
- Schizosaccharomyces pombe (fission yeast): tif1
- Oryza sativa japonica (Japanese rice): eIF-4A-3, 4328756, eIF-4A-1

Cross-references
- GO: 0003743

References
- Gingras AC et al. eIF4 initiation factors: effectors of mRNA recruitment to ribosomes and regulators of translation. Annu Rev Biochem 68:913-63 (1999) doi:10.1146/annurev.biochem.68.1.913
- Neff CL and Sachs AB. Eukaryotic translation initiation factors 4G and 4A from Saccharomyces cerevisiae interact physically and functionally. Mol Cell Biol 19:5557-64 (1999) doi:10.1128/MCB.19.8.5557
